Reaction: NADH (MNXM10) + D-glucose (MNXM1364061) + H(+) (MNXM1) = D-sorbitol (MNXM736685) + NAD(+) (MNXM8)
Mass and charge balanced.

The same reaction in each source database:
- BiGG: D-Glucose + H+ + Nicotinamide adenine dinucleotide - reduced = Nicotinamide adenine dinucleotide + D-Sorbitol
- SABIO-RK: NADH + H+ + D-Glucose = NAD+ + D-Sorbitol
- VMH: Nicotinamide adenine dinucleotide + D-glucitol => h + Nicotinamide adenine dinucleotide - reduced + D-glucose

Names: Aldehyde Reductase; aldose reductase
EC numbers: 1.1.1.21 (aldose reductase)
Source identifiers: BiGG RE1342C, SABIO-RK 7817, VMH RE1342C
MetaNetX MNXR146268
